Possible Homo sapiens genes, matched automatically to the figure's text: LEPR, CAV1, MTOR

Caption: The activation of leptin signaling pathway in preadipocytes induces adipogenesis and the production of proinflammatory cytokines.
Paper: Leptin Induces Proadipogenic and Proinflammatory Signaling in Adipocytes. Lohanna Palhinha, et al. Front Endocrinol (Lausanne). 2019;10:841. PMC6923660, F8
Pathway figure: The activation of leptin signaling pathway in preadipocytes induces adipogenesis and the production of proinflammatory cytokines
